EC 3.2.1.77: mannan 1,2-(1,3)-alpha-mannosidase (BRENDA)
Reaction: Manalpha(1-6)[Manalpha(1-2)]Manalpha(1-6)Manalpha(1-6)Manalpha(1-6)[Manalpha(1-3)]Manalpha(1-6)Manalpha + 2 H2O = Manalpha(1-6)Manalpha(1-6)Manalpha(1-6)Manalpha(1-6)Manalpha(1-6)Manalpha + 2 alpha-D-mannopyranose
Class: mannan 1,2-(1,3)-alpha-mannosidase
KEGG pathways: Fructose and mannose metabolism

Preston, J.F.; Lapis, E.; Gander, J.E. The appearence of exo-alpha-mannosidase in cultures of Penicillium charlesii (1973), Arch. Microbiol., 88, 71-76.
Organisms: Penicillium charlesii
Natural substrates and products: mannan + H2O -> ?
Substrates and products: mannan + H2O -> mannose + 1,6-alpha-D-mannan-backbone (product: further slow degradation)
Localisation: extracellular

Jones, G.H.; Ballou, C.E. Studies on the structure of yeast mannan. II. Mode of action of the Arthrobacter alpha-mannosidase on yeast mannan (1969), J. Biol. Chem., 244, 1052-1059.
Organisms: Arthrobacter sp.
Natural substrates and products: mannan + H2O -> ?
Substrates and products: mannan + H2O -> mannose + 1,6-alpha-D-mannan-backbone (product: further slow degradation)
Localisation: extracellular

Jones, G.H.; Ballou, C.E. Studies on the structure of yeast mannan. I. Purification and some properties of an alpha-mannosidase from an Arthrobacter species (1969), J. Biol. Chem., 244, 1043-1051.
Organisms: Arthrobacter sp.
Natural substrates and products: mannan + H2O -> ?
Substrates and products: mannan + H2O -> mannose + 1,6-alpha-D-mannan-backbone (product: further slow degradation); oligosaccharides from mannan + H2O -> mannose + ?
Metals and ions: Ca2+ (restores activity after EDTA treatment)
Inhibitors (-): Cu2+; EDTA; Mg2+; Zn2+
KM: 0.01 mM for Mannan (based on molecular weight of 22000 from intact S. cerevisiae mannan); 0.5-2 mM for oligosaccharides from mannan (molecular weight of mannan multiplied by factor 50 describes molar concentration of side chains in the mannan molecule)
Localisation: extracellular
pH optimum: 6.5-7 (mannan)
pH range: 5-9 (mannan)
Thermal stability: 70 °C (not stable above)
Storage: -10°C, indefinitely,; 20°C, one drop of toluene, 1 day, 15% decline in activity; 4°C, 2 days,
Purification: partially

John, E.; Hampel W.A. Enzyme formation by a yeast cell wall lytic Arthrobacter species: formation of alpha-mannanase (1991), Appl. Microbiol. Biotechnol., 35, 60-64.
Organisms: Arthrobacter sp.
Natural substrates and products: mannan + H2O -> ?
Substrates and products: mannan + H2O -> mannose + 1,6-alpha-D-mannan-backbone (product: further slow degradation)

Wong-Madden S.T.; Landry D. Purification and characterization of novel glycosidases from the bacterial genus Xanthomonas (1995), Glycobiology, 5, 19-28.
Organisms: Xanthomonas phaseoli pv. manihotis
Natural substrates and products: mannan + H2O -> ?
Substrates and products: mannan + H2O -> mannose + 1,6-alpha-D-mannan-backbone (product: further slow degradation)

Malek M.A.; Berry D.R. Isolation and partial characterization of yeast mannan hydrolyzing enzymes from bacterial isolates (1995), Microbios, 83, 229-241.
Organisms: Acinetobacter sp., Acinetobacter sp. M-30, Arthrobacter sp., Bacillus sp. (in: Bacteria), Bacillus sp. (in: Bacteria) M-25, Pseudomonas sp., Pseudomonas sp. M-15, Streptomyces sp., Streptomyces sp. M-03
Protein: M-30 [Acinetobacter sp., Acinetobacter sp. M-30]; M-25 [Bacillus sp. (in: Bacteria), Bacillus sp. (in: Bacteria) M-25]; M-15 [Pseudomonas sp., Pseudomonas sp. M-15]; M-03 [Streptomyces sp., Streptomyces sp. M-03]
Natural substrates and products: mannan + H2O -> ? [Pseudomonas sp., Bacillus sp. (in: Bacteria), Arthrobacter sp., Acinetobacter sp., Streptomyces sp., Acinetobacter sp. M-30, Streptomyces sp. M-03, Pseudomonas sp. M-15, Bacillus sp. (in: Bacteria) M-25]
Substrates and products: mannan + H2O -> mannose + 1,6-alpha-D-mannan-backbone (product: further slow degradation) [Pseudomonas sp., Bacillus sp. (in: Bacteria), Arthrobacter sp., Acinetobacter sp., Streptomyces sp., Acinetobacter sp. M-30, Streptomyces sp. M-03, Pseudomonas sp. M-15, Bacillus sp. (in: Bacteria) M-25]
Localisation: extracellular [Arthrobacter sp.]
pH optimum: 6 [Acinetobacter sp., Streptomyces sp.]; 6.5 [Pseudomonas sp., Bacillus sp. (in: Bacteria)]; 7 [Arthrobacter sp.]
pH range: 4.5-8 [Acinetobacter sp.]; 5-8.5 [Arthrobacter sp.]; 5-8 [Pseudomonas sp., Streptomyces sp.]; 5-7.5 [Bacillus sp. (in: Bacteria)]
Thermal stability: 30 °C (stable for 3 h) [Pseudomonas sp., Bacillus sp. (in: Bacteria), Arthrobacter sp., Acinetobacter sp., Streptomyces sp.]; 60 °C (completely inactivated) [Arthrobacter sp.]
Storage: 0°C, unstable on storage [Arthrobacter sp.]